Pathway figure: Role and activation mechanism of TAZ in hierarchical microgroove/nanopore topography regulating stem cell differentiation
Paper: The Role and Activation Mechanism of TAZ in Hierarchical Microgroove/Nanopore Topography-Mediated Regulation of Stem Cell Differentiation. Penghui Hu, et al. Int J Nanomedicine. 2021;16:1021-1036. PMC7887154, F7
Text mining of the figure suggests these Homo sapiens genes: MAPK3, MAPK1, MAPK14, MAPK11, MAPK13, MAPK12, RUNX2

Caption: Schematic representation of the role and activation mechanism of TAZ in hierarchical microgroove/nanopore topography regulating stem cell differentiation. Hierarchal microgroove/nanopore topography could promote the polymerization of actin cytoskeleton and activation of ERK and p38 MAPK signaling pathway, which were essential for TAZ activation. Enhanced transcriptional activity and nuclear localization of TAZ could accelerate osteogenesis and impair adipogenesis.
